Organism: Homo sapiens

Ligands in cell-cell communication lists:
- CLDN14 (Claudin-14): listed by CellCall (via LIANA), Cellinker (via LIANA), NicheNet v2
- CLDN19 (Claudin-19): listed by CellCall (via LIANA)
- TRPV5 (Transient receptor potential cation channel subfamily V member 5): listed by Cellinker (via LIANA)

Receptor: CLDN16
Protein name: Claudin-16